MNXR123341: phospholipase A1

Reaction: a 2-acyl-sn-glycero-3-phosphoethanolamine (MNXM101606) + a fatty acid (MNXM739618) = a phosphatidylethanolamine (MNXM734020) + H2O (WATER)
Not balanced or not checked.
Compounds:
- a 2-acyl-sn-glycero-3-phosphoethanolamine (MNXM101606; chebi:65213), C6H13NO7P*, charge 0, SMILES [*]C(=O)O[C@H](CO)COP(=O)([O-])OCC[NH3+]
- a fatty acid (MNXM739618; metacycM:Fatty-Acids), CO2*, charge -1, SMILES [*]C(=O)[O-]
- a phosphatidylethanolamine (MNXM734020; metacycM:L-1-PHOSPHATIDYL-ETHANOLAMINE), C7H12NO8P*2, charge 0, SMILES [*]C(=O)OC[C@H](COP(=O)([O-])OCC[NH3+])OC([*])=O
- H2O (WATER; mnx:WATER), H2O, charge 0, SMILES [H]O[H]
EC numbers: 3.1.1.32 (phospholipase A1)

The same reaction in each source database:
- MetaCyc RXN0-6952: a phosphatidylethanolamine + H2O => a 1-lysophosphatidylethanolamine + a fatty acid + H+
